Pathway figure: Evolution and impact of subclonal mutations in chronic lymphocytic leukemia
Paper: Evolution and impact of subclonal mutations in chronic lymphocytic leukemia. Dan A. Landau, et al. Cell. ;152(4):714-726. PMC3575604, F1
Automatic matches of the figure's words to Homo sapiens gene names (unchecked): SF, POR, ATM

Caption: (A) Mutation significance analysis, using the MutSig2.0 and GISTIC2.0 algorithms identifies recurrently mutated genes and recurrent sCNAs in CLL, respectively. Bold – significantly mutated genes identified in a previous CLL sequencing effort (). * - novel CLL genes identified in the present analysis (). ‘n’ – number of samples out of 160 CLLs harboring a mutation in a specific gene; ‘n_cosmic’ – number of samples harboring a mutation in a specific gene at a site previously observed in the COSMIC database. (B) The significantly mutated genes fall into seven core signaling pathways, in which the genes play well-established roles. Red - genes with significant mutation frequencies; pink - additional pathway genes with mutations.
